Escherichia_coli_MG1655_HMOs (BioModels MODEL2405300001): Starch and sucrose metabolism
Organism: Escherichia coli
12 reactions and 10 genes.
The model assigns no subsystems; reactions are grouped by the KEGG pathway of their KEGG reaction, so a group may be only a fragment of its pathway.

- H2O + Sucrose 6-phosphate => D-Fructose + D-Glucose 6-phosphate in the cytosol. Beta-fructofuranosidase (EC 3.2.1.26), no gene assigned. KEGG R03921; MetaNetX MNXR99590.
- H2O + Maltose 6'-phosphate <=> D-Glucose 6-phosphate + D-Glucose in the cytosol. Maltose 6  phosphate glucosidase (EC 3.2.1.122), no gene assigned. Rhea 20421, 20422; KEGG R00838, R06115; MetaNetX MNXR101336.
- H2O + Alpha,alpha'-Trehalose 6-phosphate => D-Glucose 6-phosphate + D-Glucose in the cytosol. Trehalose-6-phosphate hydrolase (EC 3.2.1.122, 3.2.1.93), encoded by NP_418660.1. Rhea 23008, 23009; KEGG R00837, R06113; MetaNetX MNXR104925.
- H2O + Alpha,alpha'-Trehalose 6-phosphate => Phosphate + Trehalose in the cytosol. Trehalose-phosphatase (EC 3.1.3.12), encoded by NP_416411.1. Rhea 23420, 23421; KEGG R02778, R06228; MetaNetX MNXR104926.
- Trehalose <=> Maltose in the cytosol. Maltose trehalose isomerase (EC 5.4.99.16), encoded by NP_415825.4. Rhea 15145, 15146; KEGG R01557, R06218; MetaNetX MNXR101757.
- Maltose + Phosphate => Beta D Glucose 1 phosphate + D-Glucose in the cytosol. Maltose phosphorylase (EC 2.4.1.8), encoded by NP_415832.1. Rhea 21116, 21117; KEGG R01555, R06040; MetaNetX MNXR101717.
- H2O + Trehalose => 2 D-Glucose in the cytosol. Alpha,alpha-trehalase (EC 3.2.1.28), encoded by NP_417976.1. Rhea 20868, 20869; KEGG R00010, R06103; MetaNetX MNXR95163.
- H2O + Trehalose => 2 D-Glucose in the periplasm. Alpha,alpha-trehalase (periplasm) (EC 3.2.1.28), encoded by NP_415715.1. Rhea 20868, 20869; KEGG R00010, R06103; MetaNetX MNXR95163.
- H2O + UDPglucose => D-Glucose 1-phosphate + 2 H+ + UMP in the periplasm. UDPglucose pyrophosphohydrolase (EC 3.6.1.45, 3.6.1.8, 3.6.1.9), encoded by NP_415013.1. Rhea 29555, 29556; KEGG R00287; MetaNetX MNXR143430.
- ADPglucose + H2O => AMP + D-Glucose 1-phosphate + 2 H+ in the cytosol. ADPglucose diphosphatase (EC 3.6.1.13, 3.6.1.21, 3.6.1.9), no gene assigned. KEGG R00951; MetaNetX MNXR95478.
- D-Glucose 1-phosphate + H+ + UTP => Diphosphate + UDPglucose in the cytosol. UTP-glucose-1-phosphate uridylyltransferase (irreversible) (EC 2.7.7.64, 2.7.7.9), encoded by NP_415752.1 or (NP_415752.1 and NP_416546.1). Rhea 19889, 19890; KEGG R00289; MetaNetX MNXR143121.
- ATP + D-Glucose 1-phosphate + H+ => ADPglucose + Diphosphate in the cytosol. Glucose-1-phosphate adenylyltransferase (EC 2.7.7.27), encoded by NP_417888.1. Rhea 12120, 12121; KEGG R00948; MetaNetX MNXR100243.

Genes: NP_415752.1, NP_416546.1, NP_417888.1, NP_415832.1, NP_415825.4, NP_418660.1, NP_416411.1, NP_417976.1, NP_415715.1, NP_415013.1